gigantol
Mus musculus, Comparative Toxicogenomics Database, MeSH C478099

Interactions in context:
- gigantol inhibits the reaction [Lipopolysaccharides results in increased expression of IL1B mRNA] (PMID 16924582)
- gigantol inhibits the reaction [Lipopolysaccharides results in increased expression of IL1B protein] (PMID 16924582)
- gigantol inhibits the reaction [Lipopolysaccharides results in increased expression of IL6 mRNA] (PMID 16924582)
- gigantol inhibits the reaction [Lipopolysaccharides results in increased expression of IL6 protein] (PMID 16924582)
- gigantol inhibits the reaction [Lipopolysaccharides results in increased expression of NOS2 mRNA] (PMID 16924582)
- gigantol inhibits the reaction [Lipopolysaccharides results in increased expression of NOS2 protein] (PMID 16924582)
- gigantol inhibits the reaction [Lipopolysaccharides results in increased expression of PTGS2 mRNA] (PMID 16924582)
- gigantol inhibits the reaction [Lipopolysaccharides results in increased expression of PTGS2 protein] (PMID 16924582)
- gigantol inhibits the reaction [Lipopolysaccharides results in increased activity of RELA protein] (PMID 16924582)
- gigantol inhibits the reaction [Lipopolysaccharides results in increased expression of TNF mRNA] (PMID 16924582)
- gigantol inhibits the reaction [Lipopolysaccharides results in increased expression of TNF protein] (PMID 16924582)
